POU2F1: pathway-derived functional interactions
Reactome functional interaction network. Organism: Homo sapiens.

- POU2F1 acts on [catalysis, same complex, shared input] ELL, ELL2, ELL3, ICE1, ICE2, INTS1, INTS10, INTS11, INTS12, INTS13, INTS14, INTS2, INTS3, INTS4, INTS5, INTS6, INTS7, INTS8, INTS9, NABP1, NABP2, ZC3H8.
- POU2F1 acts on [expression control, same complex, shared input] GTF2B, SNAPC4.
- POU2F1 acts on [expression control, same reaction] PBX1.
- POU2F1 acts on [expression control] AKR1C1, AKR1C2, AKR1C3, ALDOC, APC, BCHE, BDKRB1, CCND1, CCR2, CCR5, CD79A, CD79B, CITED1, CLCF1, COPS5, CSF2, CXCL8, CXCR5, CYP27B1, EIF4G2, ENPP2, ETS1, FGF4, FGL2, GADD45A, GCM1, GNRH1, GRM5, GYG1, H2AC18, H2BC21, HCFC1, HDAC1, HNF1B, HPGDS, IL13RA2, IL2, IL4, IL5, INS, ITGAX, IVL, LPL, LYN, MS4A2, MTCH1, MYC, NKX2-1, NOL3, PLAU, POU1F1, POU2AF1, PRKCB, PSG1, PTGDS, RRM2B, RUNX1, SFTPA1, SGPP1, SLC38A6, SLC6A2, SPI1, SPRR2A, SPRR3, ST6GAL1, TFAP2A, TFPI2, TLR4, TNF, TSC22D3, TXNRD1, UGT2B17, UGT2B7, UROS, VCAM1, VIP, VWF.
- POU2F1 acts on and is inhibited (-) by [activation, inhibition] NFIA, NFIB, NFIC, NR3C1, REL.
- POU2F1 is acted on by [activation] PCF11, SSU72, SUPT4H1, SUPT5H.
- POU2F1 is acted on by [expression control] NRF1, PPARG.
- POU2F1 is functionally linked, without direction, to [same complex, same reaction, shared input] EP300, ESR1, FOS, FOXA1, JUN, SP1.
- POU2F1 is functionally linked, without direction, to [same complex, shared input] ATF2, BDP1, BRCA1, BRF2, CCNK, CCNT1, CCNT2, CDK7, CDK9, CRCP, GATA3, GTF2A1, GTF2A2, GTF2E1, GTF2E2, GTF2F1, GTF2F2, H3-3A, H3C1, H3C15, H4C1, NCBP1, NCBP2, NF1, PHAX, POLR1C, POLR1D, POLR2A, POLR2B, POLR2C, POLR2D, POLR2E, POLR2F, POLR2G, POLR2H, POLR2I, POLR2J, POLR2K, POLR2L, POLR3A, POLR3B, POLR3C, POLR3D, POLR3E, POLR3F, POLR3G, POLR3GL, POLR3H, POLR3K, RPAP2, RPRD1A, RPRD1B, RPRD2, SNAPC1, SNAPC2, SNAPC3, SNAPC5, SRRT, TAF11, TAF13, TAF5, TAF6, TAF8, TAF9, TBP, ZNF143.
- POU2F1 is functionally linked, without direction, to [same reaction] AR, CREBBP, NFATC1, NFATC2, NFATC3.